dTDP-2,6-dideoxy-D-kanosamine
KEGG compound C18030
Also called: dTDP-(3-amino-2,3,6-trideoxy-alpha-D-arabino-hexopyranosyl) ester

[Properties]
Formula: C16H27N3O13P2
Exact mass: 531.1019
Mol weight: 531.35

[Reactions]
dTDP-3-oxo-2,6-dideoxy-D-glucose <=> dTDP-2,6-dideoxy-D-kanosamine (R08928)
dTDP-2,6-dideoxy-D-kanosamine <=> dTDP-D-angolosamine (R08929)

[Pathways]
Polyketide sugar unit biosynthesis (map00523)
Metabolic pathways (map01100)
Biosynthesis of secondary metabolites (map01110)
Biosynthesis of nucleotide sugars (map01250)

[Modules]
dTDP-D-angolosamine biosynthesis (M00803)

[Cross-references]
PubChem: 96024250
